Organism: Prochlorococcus marinus (strain MIT 9211)

Member: S-adenosylmethionine:tRNA ribosyltransferase-isomerase, gene queA (P9211_04041), UniProt A9BE25, EC 2.4.99.17
  7-aminomethyl-7-carbaguanosine(34) in tRNA + S-adenosyl-L-methionine = epoxyqueuosine(34) in tRNA + adenine + L-methionine + 2 H(+) [RHEA:32155]
  Location: Cytoplasm
  Evidence for the pathway: by sequence model
Member: Queuine tRNA-ribosyltransferase, gene tgt (P9211_02981), UniProt A9BDP3, EC 2.4.2.29
  7-aminomethyl-7-carbaguanine + guanosine(34) in tRNA = 7-aminomethyl-7-carbaguanosine(34) in tRNA + guanine [RHEA:24104]
  Cofactors: Zn(2+)
  Function: Catalyzes the base-exchange of a guanine (G) residue with the queuine precursor 7-aminomethyl-7-deazaguanine (PreQ1) at position 34 (anticodon wobble position) in tRNAs with GU(N) anticodons (tRNA-Asp, -Asn, -His and -Tyr). Catalysis occurs through a double-displacement mechanism. The nucleophile active site attacks the C1' of nucleotide 34 to detach the guanine base from the RNA, forming a covalent enzyme-RNA intermediate. The proton acceptor active site deprotonates the incoming PreQ1, allowing a nucleophilic attack on the C1' of the ribose to form the product. After dissociation, two additional enzymatic reactions on the tRNA convert PreQ1 to queuine (Q), resulting in the hypermodified nucleoside queuosine (7-(((4,5-cis-dihydroxy-2-cyclopenten-1-yl)amino)methyl)-7-deazaguanosine).
  Evidence for the pathway: by sequence model

Pathway: tRNA-queuosine biosynthesis (trna modification) in Prochlorococcus marinus (strain MIT 9211).
